Text mining of the figure suggests these Homo sapiens genes: VHL, PPARA, RXRA, NRF1, UCP2, TFAM, PDK1, PDK4

Caption: Danqi Pill (DQP) targeted on HIF-1α/PGC-1α signaling pathway and finally elevated cardiac energy metabolism in the failing heart.
Paper: Danqi Pill Protects Against Heart Failure Post-Acute Myocardial Infarction via HIF-1α/PGC-1α Mediated Glucose Metabolism Pathway. Qian Zhang, et al. Front Pharmacol. 2020;11:458. PMC7187888, F6
Pathway figure: Danqi Pill (DQP) targeted on HIF-1A/PGC-1A signaling pathway and finally elevated cardiac energy metabolism in the failing heart
